acetyl methyl tetramethyl tetralin
Eisenia fetida, Comparative Toxicogenomics Database, MeSH C033116

Acetyl methyl tetramethyl tetralin affects the expression of mRNA:
- CAT (PMID 21281957)

Acetyl methyl tetramethyl tetralin results in decreased expression of mRNA:
- HSP70 (PMID 21281957)
